Pathway figure: Ubiquitination, intracellular trafficking, and degradation of connexins
Paper: Ubiquitination, intracellular trafficking, and degradation of connexins. Vivian Su, et al. Arch Biochem Biophys. ;524(1):16-22. PMC3376168, F1

Caption: During protein synthesis, connexins are co-translationally inserted into the ER membrane. Upon proper folding, connexins are subsequently trafficked to the Golgi apparatus and trans Golgi network where the individual proteins oligomerize into hexameric connexons. Misfolded connexins can be ubiquitinated and degraded by the proteasome through ERAD, as in the case of Cx32. Alternatively, non-ubiquitinated Cx43 interacts with the accessory factor, CIP75, which facilitates Cx43 ERAD. Connexons are trafficked to the plasma membrane on microtubules, where the hexamers dock with connexons on neighboring cells, across the intercellular space. Intact gap junctions are internalized as the double membrane annular junctions. Individual connexons may also undergo endocytosis. Annular junctions or internalized connexons may enter the endo-lysosomal pathway leading to the degradation of the connexin proteins. Ubiquitination of connexins by E3 ligases may occur either at the plasma membrane or after internalization from the membrane. The ubiquitin-interacting proteins (Eps15, Hrs, and Tsg101) may act to sort the ubiquitinated connexins through the endocytic pathway, until the connexins are ultimately degraded in the lysosome. Autophagy of connexins or connexons is another emerging mechanism for degradation.
